Text mining of the figure suggests these Homo sapiens genes: TGFBR2, TGFBR1, SMAD4, SAMD3

Caption: TGF-β classical signaling pathway. Activated TGF-β1 combines with TGFBR1 and TGFBR2 to form a complex. TGFBR2 phosphorylates and activates TGFBR1. The activated TGFBR1 binds to SMAD2 and SMAD3 and phosphorylates them. Phosphorylated SMAD2 and SMAD3 combine with SMAD4 to form a trimer complex. The complex is transported to the nucleus and jointly regulates the expression of specific genes with other transcription factors, co-activators, and co-inhibitors
Paper: The role of the TGF-β1 signaling pathway in the process of amelogenesis. Xiaoxue Ma, et al. Front Physiol. 2025;16(NA). PMC12014465, F1
Pathway figure: TGFB classical signaling pathway
